EC 1.8.4.13: L-methionine (S)-S-oxide reductase

Other names: acetylmethionine sulfoxide reductase; free-methionine (S)-S-oxide reductase; fSMsr; methionine-S-oxide reductase; methionine sulfoxide reductase; methyl sulfoxide reductase I and II
Class: Oxidoreductases (EC 1.-.-.-) > Acting on a sulfur group of donors (EC 1.8.-.-) > With a disulfide as acceptor (EC 1.8.4.-)
Reaction catalysed:
- [thioredoxin]-disulfide + L-methionine + H2O = L-methionine (S)-S-oxide + [thioredoxin]-dithiol
Rhea reactions: [thioredoxin]-disulfide + L-methionine + H2O = L-methionine (S)-S-oxide + [thioredoxin]-dithiol (RHEA:19993)
Comments:
- The reaction occurs in the opposite direction to that given above.
- Dithiothreitol can replace reduced thioredoxin.
- L-Methionine (R)-S-oxide is not a substrate (see EC 1.8.4.14).
- Formerly EC 1.8.4.5.
Cofactors recorded on its proteins: Mo-bis(molybdopterin guanine dinucleotide) (1)

Swiss-Prot proteins (1 in 1 organisms):
- Escherichia coli (strain K12): bisC (P20099)
